Pathway: enterobacterial common antigen biosynthesis
Organism: Shigella flexneri serotype 5b (strain 8401)

Class: Bacterial outer membrane biogenesis

Member: TDP-N-acetylfucosamine:lipid II N-acetylfucosaminyltransferase, gene wecF (SFV_3711), UniProt Q0SYY3, EC 2.4.1.325
  beta-D-ManNAcA-(1->4)-alpha-D-GlcNAc-di-trans,octa-cis-undecaprenyl diphosphate + dTDP-4-acetamido-4,6-dideoxy-alpha-D-galactose = alpha-D-FucNAc4-(1->4)-beta-D-ManNAcA-(1->4)-D-GlcNAc-undecaprenyl diphosphate + dTDP + H(+) [RHEA:28759]
  Location: Cell inner membrane; Peripheral membrane protein
  Evidence for the pathway: by sequence model
Member: UDP-N-acetyl-D-mannosaminuronic acid transferase, gene wecG (SFV_3709), UniProt Q0SYY5, EC 2.4.1.180
  UDP-N-acetyl-alpha-D-mannosaminouronate + N-acetyl-alpha-D-glucosaminyl-di-trans,octa-cis-undecaprenyl diphosphate = beta-D-ManNAcA-(1->4)-alpha-D-GlcNAc-di-trans,octa-cis-undecaprenyl diphosphate + UDP + H(+) [RHEA:28366]
  Function: Catalyzes the synthesis of Und-PP-GlcNAc-ManNAcA (Lipid II), the second lipid-linked intermediate involved in enterobacterial common antigen (ECA) synthesis.
  Evidence for the pathway: by sequence model
Member: Probable ECA polymerase, gene wzyE (SFV_3710), UniProt Q0SYY4
  Location: Cell inner membrane; Multi-pass membrane protein
  Function: Probably involved in the polymerization of enterobacterial common antigen (ECA) trisaccharide repeat units.
  Evidence for the pathway: by sequence model
